Coelenterazin-dioxetanone (cpd36679) in ModelSEED biochemistry

formula C20H14N3O3R3, charge 0; SMILES *Cc1nc(-c2ccc(*)cc2)cnc1NC1(Cc2ccc(*)cc2)OOC1=O

Synonyms: a coelenterazine dioxetanone

MetaCyc Coelenterazin-dioxetanone

Formed in:
- O2 + Coelenterazines <=> Coelenterazin-dioxetanone (rxn46739)
Consumed in:
- Coelenterazin-dioxetanone <=> CO2 + CPD-20235 (rxn45190)